# RSAD2
Organism: Homo sapiens
Identifier: Q8WXG1
Protein name: S-adenosylmethionine-dependent nucleotide dehydratase RSAD2

Regulation collected from pathway and interaction resources:
- IRF1 (Interferon regulatory factor 1) induces transcription of RSAD2 [ExTRI, NTNU.Curated; PMID 20308629, 22547704]
- FOXP3 (Forkhead box protein P3) regulates transcription of RSAD2 [HTRIdb; PMID 20554955]
- ZBTB16 (Zinc finger and BTB domain-containing protein 16) induces transcription of RSAD2 [SIGNOR; PMID 19523849]
- Transcription factors without a cited paper, each regulates transcription of RSAD2: IRF9 [ARACNe-GTEx, HOCOMOCO, KEGG, DoRothEA confidence B]
- Binding partners, no direction known: VAPA [HINT, IntAct, Lit-BM-17; PMID 21957124, 22045669]

Intercellular roles and location: intracellular, transmembrane